Possible Homo sapiens genes, matched automatically to the figure's text: PPBP, PF4, PLCB2, PLCB4, PLCD1, PLCG1, PLCB3, PLCD3, CXCL9, PLCE1, PLCG2, CA3, CXCL13, CXCL6, CXCL11, CXCL8, CXCL10, PLCD4, CXCL14, CXCL2, CXCL3, PLCB1, CXCL1, SLC5A1, CXCL12, PLCZ1, CXCL5

Caption: Model of RV infection and pathogenesis: virus entry, formation of viroplasms and replication, and release of virions and viral proteins such as NSP4; this protein mobilizes intracellular calcium from endoplasmic reticulum (ER). Released NSP4 affects uninfected cells, resulting in mobilization of intracellular calcium by a PLC-dependent pathway that activates chloride secretion. Tight junctions can also be disrupted by RV infection and by the NSP4 activity; the disruption of epithelial cell structure may lead to cell death and alterations of the paracellular pathway of fluid movement. RV infection activates epithelial cell signaling resulting in the activation of the enteric nervous system, intestinal secretion, and immune responses (Estes and Greenberg ; Ramig )
Paper: Modulation of rotavirus severe gastroenteritis by the combination of probiotics and prebiotics. Guadalupe Gonzalez-Ochoa, et al. Arch Microbiol. 2017;199(7):953-961. PMC5548957, F1
Pathway figure: RV infection and pathogenesis: virus entry, formation of viroplasms and replication, and release of virions and viral proteins such as NSP4; this protein mobilizes intracellular calcium from endoplasmic reticulum (ER)
